# artemisinic-alcohol,[reduced NADPH---hemoprotein reductase]:oxygen 12-oxidoreductase
KEGG reaction R10024

Equation
Artemisinic alcohol + Oxygen + [Reduced NADPH---hemoprotein reductase] <=> Artemisinic aldehyde + [Oxidized NADPH---hemoprotein reductase] + 2 H2O

Compounds
- H2O (C00001, H2O)
- Oxygen (C00007, O2)
- [Reduced NADPH---hemoprotein reductase] (C03024)
- [Oxidized NADPH---hemoprotein reductase] (C03161)
- Artemisinic alcohol (C20307, C15H24O)
- Artemisinic aldehyde (C20308, C15H22O)

Substrate-product pairs
- Artemisinic alcohol / Artemisinic aldehyde (RC02561)

Enzymes
- amorpha-4,11-diene 12-monooxygenase (EC 1.14.14.114)
- Transferred to 1.14.14.114 (EC 1.14.13.158)

Comment
- the second step of three-step reaction (see R10026, R10023+R10024+R10025)

Cross-references
- RHEA: 33010
